urate(out) = urate(in)
Rhea reaction RHEA:60368

Left side:
- urate [7,9-dihydro-1H-purine-2,6,8(3H)-trione] (outside): CHEBI:17775; formula C5H4N4O3, charge 0; SMILES O=c1[nH]c(=O)c2[nH]c(=O)[nH]c2[nH]1
Right side:
- urate [7,9-dihydro-1H-purine-2,6,8(3H)-trione] (inside): CHEBI:17775; formula C5H4N4O3, charge 0; SMILES O=c1[nH]c(=O)c2[nH]c(=O)[nH]c2[nH]1
Reaction SMILES (left to right): O=C1NC(=O)C2=C(N1)NC(=O)N2>>O=C1NC(=O)C2=C(N1)NC(=O)N2
Status: approved, transport across a membrane, chemically balanced.
Cross-references: Reactome R-HSA-2872497.2

Enzymes curated in Swiss-Prot (28 proteins, 8 organisms):
- Homo sapiens (Human): SLC2A2, Solute carrier family 2, facilitated glucose transporter member 2 (P11168; experimental; PMID:40209957); SLC29A2, Equilibrative nucleoside transporter 2 (Q14542; physiological direction left-to-right and right-to-left; experimental; PMID:40367900); SLC17A1, Sodium-dependent phosphate transport protein 1 (Q14916; experimental; PMID:25252215, PMID:27906618); SLC29A3, Equilibrative nucleoside transporter 3 (Q9BZD2; experimental; PMID:41476938); SLC2A9, Solute carrier family 2, facilitated glucose transporter member 9 (Q9NRM0; experimental; PMID:18701466, PMID:18842065, PMID:22647630, PMID:28083649, PMID:28117388, PMID:36749388); SLC52A1, Solute carrier family 52, riboflavin transporter, member 1 (Q9NWF4; experimental; PMID:41759742); SLC22A7, Solute carrier family 22 member 7 (Q9Y694; experimental; PMID:26377792)
- Mus musculus (Mouse): Slc2a2, Solute carrier family 2, facilitated glucose transporter member 2 (P14246; by similarity); Slc2a9, Solute carrier family 2, facilitated glucose transporter member 9 (Q3T9X0; experimental; PMID:19587147); Slc29a2, Equilibrative nucleoside transporter 2 (Q61672; physiological direction left-to-right and right-to-left; by similarity); Slc17a1, Sodium-dependent phosphate transport protein 1 (Q61983; by similarity); Slc22a7, Solute carrier family 22 member 7 (Q91WU2; by similarity); Slc29a3, Equilibrative nucleoside transporter 3 (Q99P65; by similarity)
- Bos taurus (Bovine): SLC29A3, Equilibrative nucleoside transporter 3 (A1A4N1; by similarity); SLC22A7, Solute carrier family 22 member 7 (A6QLW8; by similarity); SLC2A2, Solute carrier family 2, facilitated glucose transporter member 2 (P58351; by similarity)
- Gallus gallus (Chicken): SLC2A2, Solute carrier family 2, facilitated glucose transporter member 2 (Q90592; by similarity)
- Oryctolagus cuniculus (Rabbit): SLC17A1, Sodium-dependent phosphate transport protein 1 (Q28722; by similarity); SLC22A7, Solute carrier family 22 member 7 (Q3YAW7; by similarity)
- Pongo abelii (Sumatran orangutan) (Pongo pygmaeus abelii): SLC22A7, Solute carrier family 22 member 7 (Q5R540; by similarity); SLC2A9, Solute carrier family 2, facilitated glucose transporter member 9 (Q5RB09; by similarity)
- Rattus norvegicus (Rat): Slc29a2, Equilibrative nucleoside transporter 2 (O54699; physiological direction left-to-right and right-to-left; by similarity); Slc2a2, Solute carrier family 2, facilitated glucose transporter member 2 (P12336; by similarity); Slc22a7, Solute carrier family 22 member 7 (Q5RLM2; by similarity); Slc17a1, Sodium-dependent phosphate transport protein 1 (Q62795; by similarity); Slc29a3, Equilibrative nucleoside transporter 3 (Q80WK7; by similarity)
- Sus scrofa (Pig): SLC2A2, Solute carrier family 2, facilitated glucose transporter member 2 (O62786; by similarity); SLC22A7, Solute carrier family 22 member 7 (Q1RPP5; by similarity)

Literature: PMID:20566650, PMID:25252215, PMID:19587147, PMID:25100214
